Principal pathways of cell death
Life and Death of Activated T Cells: How Are They Different from Naïve T Cells?. Yifan Zhan, et al. Front Immunol. 2017;8:1809. PMC5733345, F1

Principal pathways of cell death. Apoptosis comprises of the intrinsic and extrinsic pathway. In the intrinsic pathway, cells sense stress signals, leading to upregulation and activation of BH3 proteins. When antiapoptotic molecules that normally bind and keep BH3 proteins and/or BAX/BAK in check are displaced, BH3 proteins will trigger activation of BAX and BAK. BAX/BAK then mediate cytochrome c release from the mitochondrial outer membrane to the cytosol, activating Caspase-9 and downstream caspases leading to cell demise. In the extrinsic pathway, extracellular ligands engage cell death receptors, leading to formation of the death-inducing signaling complex (DISC) with the adaptor protein Fas-associated death domain protein (FADD) and pro-caspase 8, leading to activation of caspase 8 and subsequent activation of effector caspases and apoptosis. In this pathway, c-FLIP acts as a negative regulator. c-FLIP is structurally highly similar to procaspase-8 but lacks catalytic activity, thus outcompetes caspase 8 binding blunting the death-inducing signal. When extrinsic apoptosis in inhibited (Caspase 8 deficiency, caspase inhibition, and high c-FLIP expression), engagement of death ligand can initiate necroptosis that involves activation of the necroptosome comprising RIPK1, RIPK3, and mixed lineage kinase domain-like (MLKL). Pytoptosis is a type of cell death initiated from activation of several Caspases that cleave IL-1β and IL-18. A downstream molecule Gasdermin is critical for cell death by pyroptosis. Autophagy promotes proteolytic degradation of mitochondria and other cytosolic components at the lysosome. It can promote survival or diminish survival depending on degraded molecules. BCL-2 family members with antiapoptotic and proapoptotic molecules can interact with upstream autophagy signaling molecules.

Automatic matches of the figure's words to Homo sapiens gene names (unchecked): BID, BAD, IL1B, FADD, RIPK1, RIC3, RIPK3, MLKL, BAX
Automatic matches of the figure's words to Mus musculus gene names (unchecked): Bid, Bad, Fadd, Ripk1, Ric3, Ripk3, Mlkl, Bax
